TDA5 (SGD:S000004418)
GO-CAM causal activity model. Organism: Saccharomyces cerevisiae S288C.

Annotated activities:
- TDA5 has no recorded molecular function [no data found: GO_REF:0000015]
- TDA5 acts in response to xenobiotic stimulus [high throughput mutant phenotypic: PMID 16121259]
Other statements:
- TDA5 (located in endoplasmic reticulum) [high throughput direct assay: PMID 26928762]
- TDA5 (located in mitochondrion) [high throughput direct assay: PMID 14576278]